C1c-C2c:*-*:C5a+C6a+X-C2y+C6a+X; C5a-C2y:*-*:C1c+C2b+O5a-C2c+C2x+O7x; C6a-C7x:O6a+*-*+O7x:C2c+O6a-C2y+O6a; O5a-O7x:*-C7x:C5a-C2y
KEGG reaction class RC02686 (atom-type changes at the reaction centre, the different atoms and the matched atoms)

Substrate-product pairs:
2,5-Dichloro-carboxymethylenebut-2-en-4-olide / 2,5-Dichloro-4-oxohex-2-enedioate

Reactions:
2,5-Dichloro-carboxymethylenebut-2-en-4-olide + H2O <=> 2,5-Dichloro-4-oxohex-2-enedioate (R06835)

Pathways:
Chlorocyclohexane and chlorobenzene degradation (rn00361)
Metabolic pathways (rn01100)
Microbial metabolism in diverse environments (rn01120)

Orthologs:
carboxymethylenebutenolidase [EC:3.1.1.45] (K01061)
